MED31
Organism: Homo sapiens
Identifier: Q9Y3C7
Protein name: Mediator of RNA polymerase II transcription subunit 31

Regulation collected from pathway and interaction resources:
1. HIF1A (Hypoxia-inducible factor 1-alpha) regulates transcription of MED31 [HTRIdb; PMID 19828020]
2. Binding partners, no direction known: AGR2 [HPRD, SPIKE; PMID 16169070, 16713569]; ASCC2 [HPRD, SPIKE; PMID 16169070]; CACNB4 [HPRD, SPIKE; PMID 16169070]; CCT7 [HPRD, SPIKE; PMID 16169070]; CDK19 [HINT, SPIKE; PMID 32707033, 33961781, 35271311, 17145710]; CPE [HPRD, SPIKE; PMID 16169070]; DLEU1 [HPRD, SPIKE; PMID 16169070]; DNM1 [HPRD, SPIKE; PMID 16169070]; EEF1G [HPRD, SPIKE; PMID 16169070]; EGR2 [HPRD, SPIKE; PMID 16169070]; EPN1 [HPRD, SPIKE; PMID 16169070]; ERH [HPRD, SPIKE; PMID 16169070]; GADD45G [HPRD, Lit-BM-17, SPIKE; PMID 15383276, 16713569]; GSTM4 [HPRD, SPIKE; PMID 16169070]; HGH1 [HPRD, SPIKE; PMID 16169070, 17145710]; HMOX2 [HPRD, SPIKE; PMID 16169070]; HNRNPUL1 [HPRD, SPIKE; PMID 16169070]; HSPB1 [HPRD, SPIKE; PMID 16169070]; HSPB3 [HPRD, SPIKE; PMID 16169070]; HTT [HPRD, IntAct, Lit-BM-17, SPIKE; PMID 15383276, 32814053, 16713569]; LAMA4 [HPRD, SPIKE; PMID 16169070]; LYPLA2 [HPRD, SPIKE; PMID 16169070]; MAFG [HPRD, SPIKE; PMID 16169070]; MED10 [HINT, SPIKE; PMID 14576168, 15175163, 24882805, 33961781, 35271311, 17145710]; MED14 [HINT, SPIKE; PMID 33707221, 33902107, 33958484, 35271311, 36201575, 17145710]; MED18 [HINT, HPRD; PMID 14576168, 14638676, 33961781, 35271311]; MED19 [HINT, HPRD, SPIKE; PMID 12584197, 14576168, 15175163, 21729782, 33961781, 35271311, 17145710]; MED26 [HINT, SPIKE; PMID 15175163, 21729782, 33958484, 35271311, 36201575, 17145710]; MED29 [HINT, SPIKE; PMID 14576168, 15175163, 33961781, 35271311, 17145710]; MED7 [HINT, IntAct, Lit-BM-17; PMID 33707221, 33902107, 33958484, 33961781, 35271311, 20211142, 26186194]
3. Binding partners, no direction known: MED8 [HINT, HPRD; PMID 33707221, 33902107, 33958484, 35271311, 36201575, 12149480]; MED9 [HINT, HPRD, SPIKE; PMID 14638676, 15175163, 35271311, 17145710]; MOB4 [HPRD, SPIKE; PMID 16169070]; NFATC2 [HPRD, SPIKE; PMID 16169070]; ORAI2 [HPRD, SPIKE; PMID 16169070]; PAFAH1B3 [HPRD, SPIKE; PMID 16169070]; PFDN1 [HPRD, SPIKE; PMID 16169070]; PMF1 [HPRD, SPIKE; PMID 16169070]; PQBP1 [HPRD, SPIKE; PMID 16169070, 16713569]; PRMT1 [HPRD, SPIKE; PMID 16169070, 17145710]; PSMD11 [HPRD, SPIKE; PMID 16169070]; RBM23 [HPRD, SPIKE; PMID 16169070]; RFC5 [HPRD, SPIKE; PMID 16169070]; RPA2 [HPRD, SPIKE; PMID 16169070]; SAT1 [HPRD, SPIKE; PMID 16169070]; SELENBP1 [HPRD, Lit-BM-17, SPIKE; PMID 16169070, 21900206]; SERPINB9 [HPRD, SPIKE; PMID 16169070]; TGIF1 [HPRD, SPIKE; PMID 16169070]; TINAGL1 [HPRD, SPIKE; PMID 16169070, 17145710]; TLE5 [HPRD, SPIKE; PMID 16169070, 16713569]; UBE2B [HPRD, SPIKE; PMID 16169070]; WDCP [HPRD, SPIKE; PMID 16169070, 17145710]; ZBTB45 [HPRD, SPIKE; PMID 16169070]

Intercellular roles and location: intracellular